CCL28: pathway-derived functional interactions
Reactome functional interaction network. Organism: Homo sapiens.

- CCL28 is acted on by [expression control] ESR1.
- CCL28 is functionally linked, without direction, to [same complex, shared input] CCR10, GNAI1, GNAI2, GNAI3, GNAT3, GNB1, GNG2.
- CCL28 is inhibited by (-) [inhibition] GPSM1, GPSM3.